Organism: Thermoplasma acidophilum (strain ATCC 25905 / DSM 1728 / JCM 9062 / NBRC 15155 / AMRC-C165)

Sub-pathway: glycine from L-serine
Step 1 of 1: Serine hydroxymethyltransferase, gene glyA (Ta1509), UniProt Q9HI38, EC 2.1.2.-
  Cofactors: pyridoxal 5'-phosphate
  Location: Cytoplasm
  Function: Catalyzes the reversible interconversion of serine and glycine with a modified folate serving as the one-carbon carrier. Also exhibits a pteridine-independent aldolase activity toward beta-hydroxyamino acids, producing glycine and aldehydes, via a retro-aldol mechanism.
  Evidence for the pathway: by sequence model

Pathway: glycine biosynthesis (amino-acid biosynthesis) in Thermoplasma acidophilum (strain ATCC 25905 / DSM 1728 / JCM 9062 / NBRC 15155 / AMRC-C165).
